Listeria monocytogenes 10403S: enzymatic reactions outside pathways, EC 5.3

Source: 10403s_RastCyc

Reactions:
- α-D-glucose 6-phosphate <=> D-fructose 6-phosphate (EC 5.3.1.9; RXN-6182)
   enzyme: Glucose-6-phosphate isomerase (EC 5.3.1.9), encoded by LMRG_02712
